Type: complex
Organism: Homo sapiens

Curated causal relations that act on it:
1. C9orf72 (Guanine nucleotide exchange factor C9orf72) up-regulates the activity of [this complex] by binding.
  Evidence (PMID 27334615; Homo sapiens): C9orf72 interacts with the ULK1 initiation complex C9orf72 regulates translocation of the ULK1 complex to the phagophore via Rab1a
2. RAB1A (Ras-related protein Rab-1A) up-regulates the activity of [this complex] by binding.
  Evidence (PMID 27334615; Homo sapiens, HeLa cell): Thus, these data show ULK1–Rab1a interaction in intact cells and reveal that this interaction is C9orf72 dependent.
3. AMPK (complex: PRKAB2, PRKAG1, PRKAA2, PRKAA1, PRKAG3, PRKAG2, PRKAB1) up-regulates the activity of [this complex] by phosphorylation.
  Evidence (PMID 23863160; Homo sapiens): Under energy deprivation, AMPK positively regulates ULK1 to induce autophagy, with various studies revealing that AMPK binds to and phosphorylates ULK1
4. OFD1 (Centriole and centriolar satellite protein OFD1) destabilizes [this complex] by binding.
  Evidence (PMID 34027042; Homo sapiens): We showed for the first time that the centrosomal protein OFD1, which is mutated in Oral-Facial-Digital type I syndrome, inhibits early phases of the LC3-mediated autop hagic cascade by acting as a receptor for unc-51-like kinase (ULK1) complex turnover. we demon strated that OFD1 is a novel autophagy receptor which selectively promotes the autophagic degradation of ATG13 via direct interaction with the C3/GABARAP family of proteins (Figure 1).
5. mTORC1 (complex: MTOR, RPTOR, DEPTOR, AKT1S1, MLST8) down-regulates the activity of [this complex] by phosphorylation.
  Evidence (PMID 23863160; Homo sapiens): Several studies published simultaneously illustrated that the equivalent mammalian ULK1Atg13FIP200 complex was also negatively regulated by mTORC1 in an analogous manner [17,18,24]. In mammalian cells, amino acid starvation or rapamycin treatment causes dephosphorylation of both Atg13 and ULK1, indicating that an mTORC1 input regulates the ULK1Atg13FIP200 complex mTORC1 modulates the kinase activity of ULK1 directly, with rapamycin treatment of cells leading to enhanced ULK1 kinase activity, whereas Rheb overexpression causes a decrease in ULK1 kinase activity
6. ATG13 (Autophagy-related protein 13) is a component of [this complex].
  Evidence (PMID 23863160; Homo sapiens): In mammals, two protein complexes, namely the ULK1-Atg13-FIP200 (200kDa focal adhesion kinase family-interacting protein) complex and the Beclin–Vps34 complex, function jointly to produce the phagophore membrane, the initial phase of autophagosome formation.
7. RB1CC1 (RB1-inducible coiled-coil protein 1) is a component of [this complex].
  Evidence (PMID 23863160; Homo sapiens): In mammals, two protein complexes, namely the ULK1-Atg13-FIP200 (200kDa focal adhesion kinase family-interacting protein) complex and the Beclin–Vps34 complex, function jointly to produce the phagophore membrane, the initial phase of autophagosome formation.
8. ULK1 (Serine/threonine-protein kinase ULK1) is a component of [this complex].
  Evidence (PMID 23863160; Homo sapiens): In mammals, two protein complexes, namely the ULK1-Atg13-FIP200 (200kDa focal adhesion kinase family-interacting protein) complex and the Beclin–Vps34 complex, function jointly to produce the phagophore membrane, the initial phase of autophagosome formation.

Regulated entity: ULK1/Atg13/Fip200
Identifier: SIGNOR-C100
Members: ATG13, ULK1, RB1CC1